Organism: Arabidopsis thaliana
Cofactors: Heme
EC: 1.14.19.41

Function
Required to form the C-22 double bond in the sterol side chain. Possesses in vitro C-22 desaturase activity toward beta-sitosterol and produces stigmasterol. No activity with campesterol.

Reactions catalysed
24-epi-Campesterol + NADPH + Hydrogen Ion + Oxygen => Brassicasterol + NADP + 2 Water
β-Sitosterol + NADPH + Hydrogen Ion + Oxygen => Stigmasterol + NADP + 2 Water

Enzyme or complex: Cytochrome P450 710A1 (CYP710A1, UniProt O64697)